rimcazole
Rattus norvegicus, Comparative Toxicogenomics Database, MeSH C034931

Effects on cell and tissue processes:
- rimcazole results in increased cell death, in PC12 Cells (PMID 16462815)
